# Circovirus replication-associated protein
KEGG ortholog K26518
Symbol: Rep
EC: 2.7.7.-, 3.1.21.-, 3.6.1.-
